Pathway figure: Monarch-1/PYPAF7 and other CATERPILLER (CLR, NOD, NLR) proteins with negative regulatory functions
Paper: Monarch-1/PYPAF7 and other CATERPILLER (CLR, NOD, NLR) proteins with negative regulatory functions. John D. Lich, et al. Microbes Infect. ;9(5):672-676. PMC2238720, F2
Possible Homo sapiens genes, matched automatically to the figure's text: MYD88, IRAK4, IRAK1, TRAF6, RELB, RELA

Caption: Upon TLR stimulation, the adaptor protein MyD88 is recruited to the receptor complex. MyD88 then recruits IRAK4 and IRAK1 which results in the accumulation of hyperphosphorylated IRAK1. This leads to the activation of TRAF6 which triggers NF-κB activation via MAP3 kinases such as TAK1 and NIK. While the canonical pathway can be activated by a number of upstream kinases, the noncanonical pathway is strictly dependent upon NIK. Monarch-1 is capable of blocking both pathways through its interactions with IRAK1 and NIK. Monarch-1 suppresses canonical NF-κB activation by blocking the accumulation of hyperphosphorylated IRAK1. The noncanonical pathway is also inhibited as the association of Monarch-1 with NIK leads to rapid proteasome dependent degradation of the kinase.
